Origins and Mechanisms of miRNAs and siRNAs
Origins and Mechanisms of miRNAs and siRNAs. Richard W. Carthew, et al. Cell. ;136(4):642-655. PMC2675692, F3

During canonical RNAi (lower right), siRISC recognizes a perfectly complementary mRNA, leading to Ago-catalyzed mRNA cleavage at a single site within the duplex. After cleavage, functional siRISC is regenerated, whereas the mRNA fragments are further degraded. siRNAs are also capable of recognizing targets with imperfect complementarity (upper right). In some cases, they can silence targets by miRNA-like mechanisms involving translational repression and exonucleolytic degradation, though the frequency with which natural siRNAs use these pathways is not clear. Finally, siRISC can direct heterochromatin formation (left) by associating with nascent transcripts and RNA polymerases (RNA Pol II in S. pombe and RNA Pol IV/V in A. thaliana). In plants, target engagement leads to the association or activation of a DNA methyltransferase (DMT) that methylates the DNA (lower left), leading to heterochromatin formation. In S. pombe and probably in animals (upper left), the pathway involves a histone methyltransferase (HMT) that methylates Lys9 of histone H3 (data not shown), thereby inducing heterochromatinization. In most eukaryotes other than insects and mammals, target recognition by siRISC induces the synthesis of secondary dsRNAs and siRNAs by RdRP enzymes (lower middle). The secondary dsRNAs are processed by Dicer into siRNAs, which add to the pool of siRISC. In nematodes, many of the secondary siRNAs arise as single-stranded, unprimed transcripts with 5′-triphosphates and do not require Dicer processing.
